Glycerol Metabolism V (Glycerophosphoserine) (SMP0000935, PW000918)

Organism: Escherichia coli
Category: Metabolite Pathway / Metabolic

Summary:
Glycerol metabolism starts with glycerol is introduced into the cytoplasm through a glycerol channel GlpF Glycerol is then phosphorylated through an ATP mediated glycerol kinase resulting in a Glycerol 3-phosphate. This compound can also be obtained through glycerophosphoserine reacting with water through a glycerophosphoryl diester phosphodiesterase producing a benzyl alcohol, a hydrogen ion and a glycerol 3-phosphate or the campound can be introduced into the cytoplasm through a glycerol-3-phosphate:phosphate antiporter. Glycerol 3-phosphate is then metabolized into a dihydroxyacetone phosphate in both aerobic or anaerobic conditions. In anaerobic conditions the metabolism is done through the reaction of glycerol 3-phosphate with a menaquinone mediated by a glycerol-3-phosphate dehydrogenase protein complex. In aerobic conditions, the metabolism is done through the reaction of glycerol 3-phosphate with ubiquinone mediated by a glycerol-3-phosphate dehydrogenase [NAD(P]+]. Dihydroxyacetone phosphate is then introduced into the fructose metabolism by turning a dihydroxyacetone into an isomer through a triosephosphate isomerase resulting in a D-glyceraldehyde 3-phosphate which in turn reacts with a phosphate through a NAD dependent Glyceraldehyde 3-phosphate dehydrogenase resulting in a glyceric acid 1,3-biphosphate. This compound is desphosphorylated by a phosphoglycerate kinase resulting in a 3-phosphoglyceric acid.This compound in turn can either react with a 2,3-bisphosphoglycerate-independent phosphoglycerate mutase or a 2,3-bisphosphoglycerate-independent phosphoglycerate mutase resulting in a 2-phospho-D-glyceric acid. This compound interacts with an enolase resulting in a phosphoenolpyruvic acid and water. Phosphoenolpyruvic acid can react either through a AMP driven phosphoenoylpyruvate synthase or a ADP driven pyruvate kinase protein complex resulting in a pyruvic acid. Pyruvic acid reacts with CoA through a NAD driven pyruvate dehydrogenase complex resulting in a carbon dioxide and a Acetyl-CoA which gets incorporated into the TCA cycle pathway.

Proteins:
Anaerobic glycerol-3-phosphate dehydrogenase subunit B (glpB, P13033); Glucose-specific phosphotransferase enzyme IIA component (crr, P69783); Pyruvate kinase I (pykF, P0AD61); PTS system glucose-specific EIICB component (ptsG, P69786); Glyceraldehyde-3-phosphate dehydrogenase A (gapA, P0A9B2); Anaerobic glycerol-3-phosphate dehydrogenase subunit C (glpC, P0A996); Fructose-1,6-bisphosphatase class 1 (fbp, P0A993); Fructose-bisphosphate aldolase class 1 (fbaB, P0A991); Fructose-1,6-bisphosphatase class 2 (glpX, P0A9C9); Anaerobic glycerol-3-phosphate dehydrogenase subunit A (glpA, P0A9C0); Glycerol-3-phosphate dehydrogenase [NAD(P)+] (gpsA, P0A6S7); Uncharacterized protein yggF (yggF, P21437); Enolase (eno, P0A6P9); Glycerol uptake facilitator protein (glpF, P0AER0); Glucose-6-phosphate isomerase (pgi, P0A6T1); Phosphocarrier protein HPr (ptsH, P0AA04); Pyruvate kinase II (pykA, P21599); Fructose-bisphosphate aldolase class 2 (fbaA, P0AB71); Phosphoglycerate kinase (pgk, P0A799); Triosephosphate isomerase (tpiA, P0A858); Glycerophosphoryl diester phosphodiesterase (glpQ, P09394); 2,3-bisphosphoglycerate-dependent phosphoglycerate mutase (gpmA, P62707); 2,3-bisphosphoglycerate-independent phosphoglycerate mutase (gpmM, P37689); 6-phosphofructokinase II (pfkB, P06999); 6-phosphofructokinase I (pfkA, P0A796); Glycerol kinase (glpK, P0A6F3); Glycerol-3-phosphate transporter (glpT, P08194); Phosphatase ybhA (ybhA, P21829); Phosphoenolpyruvate synthase (ppsA, P23538); Glycerophosphoryl diester phosphodiesterase_ (ugpQ, P10908)

Metabolites:
2-Phospho-D-glyceric acid; 3-Phosphoglyceric acid; Acetyl-CoA; Adenosine diphosphate; Adenosine monophosphate; Adenosine triphosphate; Benzyl alcohol; Carbon dioxide; Coenzyme A; D-Glyceraldehyde 3-phosphate; Dihydroxyacetone phosphate; Fructose 1,6-bisphosphate; Fructose 6-phosphate; Glyceric acid 1,3-biphosphate; Glycerol; Glycerol 3-phosphate; Hydrogen Ion; Menaquinol 8; NAD; NADH; Phosphate; Phosphoenolpyruvic acid; Pyruvic acid; Ubiquinol-1; Ubiquinone-1; Water; glycerophosphoserine; menaquinone-8; β-D-Glucose; β-D-Glucose 6-phosphate

Reactions and transport:
1. Transport: Glycerol [Periplasmic Space] => Glycerol [Cytosol]; transporter: glycerol channel GlpF (glpF)
2. Glycerol + Adenosine triphosphate => Adenosine diphosphate + Hydrogen Ion + Glycerol 3-phosphate; catalyst: glycerol kinase (glpK); EC 2.7.1.30
3. Transport: Phosphate [Cytosol] + Glycerol 3-phosphate [Periplasmic Space] => Phosphate [Periplasmic Space] + Glycerol 3-phosphate [Cytosol]; transporter: Glycerol-3-phosphate transporter (glpT)
4. Glycerol 3-phosphate + Ubiquinone-1 => Dihydroxyacetone phosphate + Ubiquinol-1; catalyst: glycerol-3-phosphate dehydrogenase (aerobic) (gpsA); EC 1.1.1.94
5. menaquinone-8 + Glycerol 3-phosphate => Dihydroxyacetone phosphate + Menaquinol 8; catalyst: glycerol-3-phosphate dehydrogenase (anaerobic) (glpA, glpB, glpC); EC 1.1.5.3
6. Water + glycerophosphoserine => Benzyl alcohol + Hydrogen Ion + Glycerol 3-phosphate; catalyst: Glycerophosphoryl diester phosphodiesterase_ (ugpQ), glycerophosphoryl diester phosphodiesterase, periplasmic (glpQ)
7. β-D-Glucose [Periplasmic Space] + HPr - phosphorylated [Cytosol] => β-D-Glucose 6-phosphate [Cytosol] + HPr [Cytosol]; catalyst: glucose PTS permease (ptsG, crr) in Inner Membrane; EC 2.7.1.69
8. β-D-Glucose 6-phosphate => Fructose 6-phosphate; catalyst: phosphoglucose isomerase (pgi); EC 5.3.1.9
9. Fructose 6-phosphate + Phosphate => Water + Fructose 1,6-bisphosphate; catalyst: fructose-1,6-bisphosphatase (yggF), fructose 1,6-bisphosphatase 2 (glpX), Fructose-1,6-bisphosphatase 1 (fbp), Phosphatase ybhA (ybhA); EC 3.1.3.11
10. Fructose 1,6-bisphosphate <=> Dihydroxyacetone phosphate + D-Glyceraldehyde 3-phosphate; catalyst: fructose bisphosphate aldolase (fbaA, fbaB); EC 4.1.2.13
11. D-Glyceraldehyde 3-phosphate <=> Dihydroxyacetone phosphate; catalyst: triosephosphate isomerase (tpiA); EC 5.3.1.1
12. D-Glyceraldehyde 3-phosphate + NAD + Phosphate => NADH + Hydrogen Ion + Glyceric acid 1,3-biphosphate; catalyst: Glyceraldehyde 3-phosphate dehydrogenase (gapA); EC 1.2.1.12
13. Adenosine diphosphate + Glyceric acid 1,3-biphosphate => 3-Phosphoglyceric acid + Adenosine triphosphate; catalyst: Phosphoglycerate kinase (pgk); EC 2.7.2.3
14. 3-Phosphoglyceric acid => 2-Phospho-D-glyceric acid; catalyst: phosphoglycerate mutase (gpmA)
15. 2-Phospho-D-glyceric acid => Water + Phosphoenolpyruvic acid; catalyst: enolase (eno); EC 4.2.1.11
16. 2 Hydrogen Ion + Adenosine monophosphate + Phosphoenolpyruvic acid + Phosphate => Water + Pyruvic acid + Adenosine triphosphate; catalyst: phosphoenolpyruvate synthetase (ppsA); EC 2.7.9.2
17. Coenzyme A + Pyruvic acid + NAD => NADH + Carbon dioxide + Acetyl-CoA; catalyst: Pyruvate dehydrogenase complex; EC 1.2.4.1
18. Adenosine diphosphate + Hydrogen Ion + Phosphoenolpyruvic acid => Pyruvic acid + Adenosine triphosphate; catalyst: pyruvate kinase (pykA, pykF); EC 2.7.1.40
19. 3-Phosphoglyceric acid => 2-Phospho-D-glyceric acid; catalyst: 2,3-bisphosphoglycerate-independent phosphoglycerate mutase (gpmM)
20. Fructose 6-phosphate + Adenosine triphosphate => Adenosine diphosphate + Hydrogen Ion + Fructose 1,6-bisphosphate; catalyst: 6-phosphofructokinase-1 (pfkB, pfkA)

Linked pathways:
TCA Cycle (SMP0000802) via Acetyl-CoA

References:
PMID 3522583, PMID 8436953, PMID 9162046, PMID 3286606, PMID 12893936, PMID 340460, PMID 1851953, PMID 14511906, PMID 2549364, PMID 1593646, PMID 10986273, PMID 1400248, PMID 8346018, PMID 6327623, PMID 2843822, PMID 7610040, PMID 9278503, PMID 16738553